6,7,4'-Trihydroxyisoflavone biosynthesis

Organism: Oryza sativa
Source: Plant Reactome R-OSA-1119448; GO: flavone biosynthetic process (GO:0051553)

Parent pathway: Secondary metabolism

6,7,4'-trihydroxyisoflavone biosynthesis
Developed by Gramene.org

Steps in order:

Step 1: liquiritigenin+NADPH+O2->6,7,4'-trihydroxyflavanone+NADP++H2O
Inputs: liquiritigenin + NADPH + H+ + O2
Outputs: 6,7,4'-trihydroxyflavanone + NADP+ + H2O
Takes place in: cytosol
Followed by: step 2

Step 2: 6,7,4'-trihydroxyflavanone+NADPH+O2->2,6,7,4'-tetrahydroxyisoflavanone+NADP++H2O
6,7,4'-trihydroxyflavanone is converted into 2,6,7,4'-tetrahydroxyisoflavanone by enzymatic activity of an unknown gene product.
Inputs: 6,7,4'-trihydroxyflavanone + NADPH + H+ + O2
Outputs: 2,6,7,4'-tetrahydroxyisoflavanone + NADP+ + H2O
Takes place in: cytosol
Followed by: step 3

Step 3: 2,6,7,4'-tetrahydroxyisoflavanone->6,7,4'-trihydroxyisoflavone+H2O
2,6,7,4'-tetrahydroxyisoflavanone is converted into 6,7,4'-trihydroxyisoflavone by enzymatic activity of alpha/beta hydrolase fold.
Inputs: 2,6,7,4'-tetrahydroxyisoflavanone
Outputs: 6,7,4'-trihydroxyisoflavone + H2O
Takes place in: cytosol
Catalyst: alpha/beta hydrolase fold (LOC_OS07G34170.1), hydro-lyase activity (EC 4.2.1)

Genes (1): LOC_OS07G34170.1